An enzyme

[Reaction]
ATP + anthranilate + CoA = AMP + diphosphate + anthraniloyl-CoA

[Reactions in KEGG]
ATP + N-Methylanthranilate + CoA <=> AMP + Diphosphate + N-Methylanthraniloyl-CoA (R07416)
ATP + Anthranilate + CoA <=> AMP + Diphosphate + Anthraniloyl-CoA (R00982)

[Substrates]
ATP; anthranilate; CoA

[Products]
AMP; diphosphate; anthraniloyl-CoA

[Pathways]
Phenazine biosynthesis (map00405)
Aminobenzoate degradation (map00627)
Biosynthesis of various alkaloids (map00996)
Biosynthesis of various antibiotics (map00998)
Metabolic pathways (map01100)
Biosynthesis of secondary metabolites (map01110)
Microbial metabolism in diverse environments (map01120)

This enzyme is anthranilate---CoA ligase.
EC 6.2.1.32
Class: Ligases > Forming carbon-sulfur bonds > Acid-thiol ligases
Systematic name: anthranilate:CoA ligase (AMP-forming)
Also called: anthraniloyl coenzyme A synthetase; 2-aminobenzoate---CoA ligase; 2-aminobenzoate---coenzyme A ligase; 2-aminobenzoate coenzyme A ligase

[Orthologs]
anthranilate-CoA ligase (pqsA, K18000)
2-aminobenzoate-CoA ligase (abmG, K08295)
anthranilate-CoA ligase (auaEII, K09460)

[History]
EC 6.2.1.32 created 1992

[References]
Altenschmidt U et al. Evidence that enzymes of a novel aerobic 2-amino-benzoate metabolism in denitrifying Pseudomonas are coded on a small plasmid. Eur J Biochem 194:647-53 (1990) PMID:2176602
